Type: protein
Organism: Homo sapiens

Curated causal relations that act on it:
1. CSNK1A1 (Casein kinase I isoform alpha) down-regulates the activity of [this protein] by phosphorylation at Ser299 (EGEDDRDsANGEDDS), Ser260 (SEGGADDsAEEGDLL).
  Evidence (PMID 15687492; Homo sapiens): In contrast, hnRNP-C1 that was also modified at the CK1alpha phosphorylation sites exhibited a 14-500-fold decrease in binding affinity, demonstrating that CK1alpha-mediated phosphorylation modulates the mRNA binding ability of hnRNP-C.
2. CSNK1A1 (Casein kinase I isoform alpha) down-regulates [this protein] by phosphorylation at Ser253 (ETNVKMEsEGGADDS).
  Evidence (PMID 15687492; Homo sapiens): A kinase activity was identified in mouse liver that phosphorylates the acd of hnrnp-c at ser(240) and at two sites at ser(225)-ser(228). The kinase was purified and identified by tandem mass spectrometry as protein kinase ck1alpha (formerly casein kinase 1alpha).hnrnp-c1 that was also modified at the ck1alpha phosphorylation sites exhibited a 14-500-fold decrease in binding affinity, demonstrating that ck1alpha-mediated phosphorylation modulates the mrna binding ability of hnrnp-c.
3. CSNK2A1 (Casein kinase II subunit alpha) down-regulates the activity of [this protein] by phosphorylation at Ser260 (SEGGADDsAEEGDLL).
  Evidence (PMID 15687492; Homo sapiens): In contrast, hnRNP-C1 that was also modified at the CK1alpha phosphorylation sites exhibited a 14-500-fold decrease in binding affinity, demonstrating that CK1alpha-mediated phosphorylation modulates the mRNA binding ability of hnRNP-C.
4. CSNK2A2 (Casein kinase II subunit alpha') acts, with unknown effect, on [this protein] by phosphorylation at Ser260 (SEGGADDsAEEGDLL).
  Evidence (PMID 12564933; in vitro): Protein kinase CK2 phosphorylates hnRNP-C1/C2 at S247

Regulated entity: HNRNPC
Identifier: P07910
Protein name: Heterogeneous nuclear ribonucleoproteins C1/C2